leonurine
Mus musculus, Comparative Toxicogenomics Database, MeSH C013587

Interactions in context:
- leonurine inhibits the reaction [Cisplatin results in increased expression of ACSL4 protein] (PMID 38670420)
- leonurine inhibits the reaction [Cisplatin results in increased expression of ATF4 protein] (PMID 38670420)
- leonurine inhibits the reaction [lipopolysaccharide, E coli O55-B5 results in increased expression of BAX protein] (PMID 31005592)
- leonurine inhibits the reaction [lipopolysaccharide, E coli O55-B5 results in increased expression of CASP3 protein] (PMID 31005592)
- leonurine inhibits the reaction [lipopolysaccharide, E coli O55-B5 results in increased expression of CASP9 protein] (PMID 31005592)
- leonurine inhibits the reaction [lipopolysaccharide, E coli O55-B5 results in increased expression of CCL2 protein] (PMID 31005592)
- leonurine inhibits the reaction [Cisplatin results in increased expression of CHAC1 protein] (PMID 38670420)
- leonurine inhibits the reaction [Cisplatin results in increased expression of DDIT3 protein] (PMID 38670420)
- leonurine inhibits the reaction [Cisplatin results in increased expression of EIF2AK3 protein] (PMID 38670420)
- leonurine inhibits the reaction [Cisplatin results in decreased expression of GPX4 protein] (PMID 38670420)
- leonurine inhibits the reaction [lipopolysaccharide, E coli O55-B5 results in increased expression of IL1B mRNA] (PMID 31005592)
- leonurine inhibits the reaction [lipopolysaccharide, E coli O55-B5 results in increased expression of IL6 mRNA] (PMID 31005592)
- leonurine inhibits the reaction [lipopolysaccharide, E coli O55-B5 results in increased phosphorylation of NFKBIA protein] (PMID 31005592)
- leonurine inhibits the reaction [lipopolysaccharide, E coli O55-B5 results in increased expression of NOX4 protein] (PMID 31005592)
- leonurine inhibits the reaction [lipopolysaccharide, E coli O55-B5 results in increased phosphorylation of RELA protein] (PMID 31005592)
- leonurine inhibits the reaction [lipopolysaccharide, E coli O55-B5 results in decreased expression of SOD2 protein] (PMID 31005592)
- leonurine inhibits the reaction [lipopolysaccharide, E coli O55-B5 results in increased expression of TNF mRNA] (PMID 31005592)

Effects on cell and tissue processes:
- leonurine inhibits the reaction [lipopolysaccharide, E coli O55-B5 results in increased apoptotic nuclear changes], in Myocytes, Cardiac (PMID 31005592)
- leonurine inhibits the reaction [lipopolysaccharide, E coli O55-B5 results in increased DNA modification], in Myocardium (PMID 31005592)
- leonurine inhibits the reaction [[lipopolysaccharide, E coli O55-B5 results in increased DNA modification] which results in increased abundance of 8-Hydroxy-2'-Deoxyguanosine], in Myocardium (PMID 31005592)
- leonurine inhibits the reaction [lipopolysaccharide, E coli O55-B5 results in increased lipid oxidation], in Plasma (PMID 31005592)
- leonurine inhibits the reaction [[lipopolysaccharide, E coli O55-B5 results in increased lipid oxidation] which results in increased abundance of Malondialdehyde], in Plasma (PMID 31005592)
- leonurine inhibits the reaction [lipopolysaccharide, E coli O55-B5 results in increased negative regulation of superoxide dismutase activity], in Plasma (PMID 31005592)
- leonurine inhibits the reaction [lipopolysaccharide, E coli O55-B5 results in increased positive regulation of cellular extravasation], in Leukocytes, Myocardium (PMID 31005592)
- leonurine inhibits the reaction [Cisplatin results in increased positive regulation of ferroptosis], in Kidney (PMID 38670420)
